Ortholog: Cytomegalovirus DNA helicase/primase complex-associated protein
KEGG ortholog K25240
Symbol: UL102

Pathways
* Viral replication (map03240)

Functional classification
* KEGG Orthology (KO) > Brite Hierarchies > Viral protein families > Viral proteins
* Viral proteins > dsDNA viruses > Human cytomegalovirus (Human herpesvirus 5)

References
* McMahon TP and Anders DG. Interactions between human cytomegalovirus helicase-primase proteins. Virus Res 86:39-52 (2002) doi:10.1016/s0168-1702(02)00054-0
